3-deoxy-D-manno-octulosonate biosynthesis in Acinetobacter baumannii (strain ATCC 17978 / DSM 105126 / CIP 53.77 / LMG 1025 / NCDC KC755 / 5377)

Class: Carbohydrate biosynthesis

Sub-pathway: 3-deoxy-D-manno-octulosonate from D-ribulose 5-phosphate
Step 2 of 3: 2-dehydro-3-deoxyphosphooctonate aldolase, gene kdsA (A1S_1899), UniProt A3M5Y2, EC 2.5.1.55
  D-arabinose 5-phosphate + phosphoenolpyruvate + H2O = 3-deoxy-alpha-D-manno-2-octulosonate-8-phosphate + phosphate [RHEA:14053]
  Location: Cytoplasm
  Evidence for the pathway: by sequence model
